References for The Arachidonic Acid/Fatty Acid Ionophore (AAFAI) Family (TC 1.D.284)

Wang, X., R. Rusinova, G.G. Gregorio, and O. Boudker. (2024). FREE FATTY ACIDS INHIBIT AN ION-COUPLED MEMBRANE TRANSPORTER BY DISSIPATING THE ION GRADIENT. J. Biol. Chem. 107955. [Epub: Ahead of Print]